MNXR183172: reaction in the MetaNetX namespace

Reaction: dolichyl phosphate (MNXM1107957) + (GlcN)1(Ino(acyl)-P)1(Man)4(EtN)1(P)1 (MNXM174062) = (GlcN)1(Ino(acyl)-P)1(Man)3(EtN)1(P)1 (MNXM174060) + dolichyl beta-D-mannosyl phosphate (MNXM733595)
Not balanced or not checked.
Compounds:
- dolichyl phosphate (MNXM1107957; chebi:16214), C25H45O4P, charge 0, SMILES CC(C)=CCC/C(C)=C/CC/C(C)=C/CC/C(C)=C\CCC(C)CCOP(=O)(O)O
- (GlcN)1(Ino(acyl)-P)1(Man)4(EtN)1(P)1 (MNXM174062; seedM:cpd21595)
- (GlcN)1(Ino(acyl)-P)1(Man)3(EtN)1(P)1 (MNXM174060; seedM:cpd21603)
- dolichyl beta-D-mannosyl phosphate (MNXM733595; chebi:17624), C31H55O9P, charge 0, SMILES CC(C)=CCC/C(C)=C/CC/C(C)=C/CC/C(C)=C\CCC(C)CCOP(=O)(O)O[C@@H]1O[C@H](CO)[C@@H](O)[C@H](O)[C@@H]1O

The same reaction in each source database:
- ModelSEED rxn39789: Dolichyl phosphate D-mannose + (GlcN)1(Ino(acyl)-P)1(Man)3(EtN)1(P)1 = Dolichyl phosphate + (GlcN)1(Ino(acyl)-P)1(Man)4(EtN)1(P)1
